Clinical nutrition as part of the treatment pathway of pancreatic cancer patients: an expert consensus
Clinical nutrition as part of the treatment pathway of pancreatic cancer patients: an expert consensus. A. Carrato, et al. Clin Transl Oncol. 2022;24(1):112-126. PMC8732873, F2

Integrating nutritional therapy within the treatment algorithm of resectable or borderline resectable pancreatic ductal adenocarcinoma. Gray triangle represents nutritional interventions and gray star represents assessment of nutritional therapy. *Fine-needle aspiration endoscopic ultrasound guidance or biopsy. **Chemotherapy ± radiation therapy or treatment as part of a clinical trial. CT chemotherapy
